Curated chemical-gene interactions, Comparative Toxicogenomics Database
Organism: Cricetulus griseus

Effects on cell and tissue processes:
- [[Phenobarbital co-treated with beta-Naphthoflavone] results in increased metabolism of the compound] which results in increased cellular response to DNA damage stimulus, in Lung, Fibroblasts, Cell Line (PMID 30842367)
- [[Phenobarbital co-treated with beta-Naphthoflavone] results in increased metabolism of the compound] which results in increased micronucleus organization, in Lung, Fibroblasts, Cell Line (PMID 30842367)

Compound: Piroxicam (MeSH D010894)
